# TAF15
Type: protein
Organism: Homo sapiens
Identifier: Q92804
Protein name: TATA-binding protein-associated factor 2N

Curated causal relations that act on it:
PRMT1 (Protein arginine N-methyltransferase 1) up-regulates TAF15 by methylation.
  Evidence (PMID 19124016; Homo sapiens): The methylation of taf15 by prmt1 is required for the ability of taf15 to positively regulate the expression of the studied endogenous taf15-target genes.